Pathway figure: Purine nucleotide biosynthesis and transport in S
Paper: Transcriptional Regulation and Signature Patterns Revealed by Microarray Analyses of Streptococcus pneumoniae R6 Challenged with Sublethal Concentrations of Translation Inhibitors. Wai-Leung Ng, et al. J Bacteriol. 2003 Jan;185(1):359-370. PMC141824, F5

Caption: Purine nucleotide biosynthesis and transport in S. pneumoniae. Proposed pathways for purine transport and the de novo biosynthetic pathway for purine nucleotides are shown. The function of each gene product was assigned based on sequence homology (). PbuX and Spr0264 are proposed to be transporters. A homologue of gde that mediates the conversion of xanthine to guanine was not identified in the S. pneumoniae R6 genome (). Enzymes shown in boxes are those whose relative transcript amounts increased significantly in response to puromycin, tetracycline, chloramphenicol, or erythromycin treatment (Fig. ).
